mreB to minD operon
Bacillus subtilis 168, SubtiWiki

Genes in order:
1. mreB (BSU_28030): cell shape-determining protein
2. mreC (BSU_28020): cell shape-determining protein
3. mreD (BSU_28010): cell shape-determining protein
4. minC (BSU_28000): cell-division inhibitor
5. minD (BSU_27990): cell division inhibitor

Activated by: comK
Sigma factor: sigA, sigH, sigM
